# Nizon-Isidor syndrome
KEGG disease H02682
Category: Mental and behavioural disorder

Nizon-Isidor syndrome (NIZIDS) is a neurodevelopmental disorder characterized by intellectual disability and developmental delay, including speech impairment. It has been reported that mutations in MED12L cause this disease. MED12L is a subunit of the kinase module, which is one of the four subcomplexes of the mediator complex. Mediator complex is a key regulator of gene expression involved in cell growth, homeostasis, development, and differentiation.

Genes
MED12L (mediator complex subunit 12L)

Classification
Human diseases in ICD-11 classification > 20 Developmental anomalies > LD90  Conditions with disorders of intellectual development as a relevant clinical feature

Cross-references
ICD-11: LD90.Y
OMIM: 618872

References
Nizon M et al. Variants in MED12L, encoding a subunit of the mediator kinase module, are responsible for intellectual disability associated with transcriptional defect. Genet Med 21:2713-2722 (2019) doi:10.1038/s41436-019-0557-3
